Gcv-H (cpd27144) in ModelSEED biochemistry

formula C6H14N2OR2, charge 2; SMILES *[NH2+][C@@H](CCCC[NH3+])C(*)=O

Synonyms: [glycine cleavage system lipoyl-carrier protein]-L-lysine; lysine within gcv protein H

MetaCyc Gcv-H

Formed in:
- Lipoyl-Protein + PROTEIN-LIPOYLLYSINE <=> Gcv-H + Lipoyl-Protein-N6-lipoyllysine (rxn23331)
- Lipoyl-Protein + Octanoylated-Gcv-H <=> Gcv-H + Octanoylated-domains (rxn23335, EC 2.3.1.-)
- BCCP-monomers + Octanoylated-Gcv-H <=> Gcv-H + Octanoylated-domains (rxn40803, EC 2.3.1.204)
- BCCP-monomers + PROTEIN-LIPOYLLYSINE <=> Gcv-H + Lipoyl-Protein-N6-lipoyllysine (rxn41928, EC 2.3.1.200)
Consumed in:
- Octanoyl-ACP + Gcv-H <=> H+ + ACP + Octanoylated-Gcv-H (rxn23336, EC 2.3.1.181)
- Lipoyl-AMP + Gcv-H <=> AMP + 2 H+ + PROTEIN-LIPOYLLYSINE (rxn41963)
- Lipoyl-ACP + Gcv-H <=> H+ + ACP + PROTEIN-LIPOYLLYSINE (rxn43698)
- Octanoyl-ACP + Gcv-H <=> H+ + ACP (rxn46633)
- ATP + (R)-Lipoic acid + Gcv-H <=> PPi + AMP + H+ + PROTEIN-LIPOYLLYSINE (rxn46869)